Ridinilazole (USAN)
KEGG drug D11958

Properties:
Formula: C24H16N6
Exact mass: 388.1436
Mol weight: 388.42

Efficacy:
Antibiotic

Comment:
Antibiotic for the selective treatment of Clostridioides difficile infections

Cross-references:
CAS: 308362-25-6
PubChem: 497620371
PDB-CCD: IK7[PDBj]
